# 4-chlorobenzoate-CoA ligase
KEGG ortholog K14417
Symbol: fcbA
EC: 6.2.1.33

## Reactions catalysed
ATP + 4-Chlorobenzoate + CoA <=> AMP + Diphosphate + 4-Chlorobenzoyl-CoA (R03932)
4-Fluorobenzoate + CoA + ATP <=> 4-Fluorobenzoyl-CoA + AMP + Diphosphate (R08117)

## Pathways
Fluorobenzoate degradation (map00364)
Microbial metabolism in diverse environments (map01120)

## Functional classification
Enzymes > 6. Ligases > 6.2  Forming carbon-sulfur bonds > 6.2.1  Acid-thiol ligases > 6.2.1.33  4-chlorobenzoate---CoA ligase

## Cross-references
GO: 0018861

## References
Chang KH et al. Isolation and characterization of the three polypeptide components of 4-chlorobenzoate dehalogenase from Pseudomonas sp. strain CBS-3. Biochemistry 31:5605-10 (1992) PMID:1610806
Chae JC et al. Identification of genes coding for hydrolytic dehalogenation in the metagenome derived from a denitrifying 4-chlorobenzoate degrading consortium. FEMS Microbiol Lett 281:203-9 (2008) doi:10.1111/j.1574-6968.2008.01106.x
Dunaway-Mariano D and Babbitt PC. On the origins and functions of the enzymes of the 4-chlorobenzoate to 4-hydroxybenzoate converting pathway. Biodegradation 5:259-76 (1994) PMID:7765837
